Candidate model for Ccr4-Not mediated nutrient signaling
Ccr4-Not as a mediator of environmental signaling: a jack of all trades and master of all. R. Nicholas Laribee. Curr Genet. ;67(5):707-713. PMC8405566, F3

Ccr4-Not acts upstream of the lysosomal V-ATPase to promote its assembly and/or stability, which is necessary for full TORC1 activation. Whether this is through direct regulation of the V-ATPase by Ccr4-Not mediate ubiquitination, or if it involves Ccr4-Not’s role as a chaperone compex, has yet to be determined. Because the V-ATPase also activates the Ras/PKA pathway, Ccr4-Not also may be required for full Ras/PKA signaling. Genetic results also indicate that Ccr4-Not acts downstream of the V-ATPase to promote TORC1 function. Whether this regulation is direct or indirect is not known currently. Question marks indicate important questions that remain to be addressed going forward.

Candidate Homo sapiens genes, from OCR of the figure and alias matching: CCR4, RRN3, POLI, ARF1
